Curated chemical-gene interactions, Comparative Toxicogenomics Database (part 16 of 20)
Organism: Mus musculus

- the compound results in increased expression of and results in increased stability of and results in increased methylation of XRCC5 mRNA (PMID 36423848)
- the compound results in increased expression of and results in increased activity of YBX1 protein (PMID 35842051)
- [Streptozocin co-treated with Dietary Fats co-treated with the compound] results in increased expression of ZBED4-PS1 mRNA (PMID 33484791)
- [diethyl phthalate co-treated with the compound co-treated with diisononyl phthalate co-treated with Dibutyl Phthalate co-treated with diisobutyl phthalate co-treated with butylbenzyl phthalate] affects the expression of ZBTB8B mRNA (PMID 39150890)
- the compound results in decreased methylation of and results in decreased expression of ZC3HAV1L mRNA (PMID 34120004)
- [the compound co-treated with Dibutyl Phthalate co-treated with butylbenzyl phthalate co-treated with 4-nonylphenol co-treated with 4-tert-octylphenol] results in increased expression of ZCCHC11 mRNA (PMID 28611354)
- the compound inhibits the reaction [[Streptozocin co-treated with Dietary Fats] results in decreased expression of ZCCHC18 mRNA] (PMID 33484791)
- [diethyl phthalate co-treated with the compound co-treated with diisononyl phthalate co-treated with Dibutyl Phthalate co-treated with diisobutyl phthalate co-treated with butylbenzyl phthalate] affects the expression of ZDHHC23 mRNA (PMID 39150890)
- the compound inhibits the reaction [[Streptozocin co-treated with Dietary Fats] results in increased expression of ZFP184 mRNA] (PMID 33484791)
- the compound inhibits the reaction [[Streptozocin co-treated with Dietary Fats] results in decreased expression of ZFP239 mRNA] (PMID 33484791)
- [diethyl phthalate co-treated with the compound co-treated with diisononyl phthalate co-treated with Dibutyl Phthalate co-treated with diisobutyl phthalate co-treated with butylbenzyl phthalate] affects the expression of ZFP280B mRNA (PMID 39150890)
- [diethyl phthalate co-treated with the compound co-treated with diisononyl phthalate co-treated with Dibutyl Phthalate co-treated with diisobutyl phthalate co-treated with butylbenzyl phthalate] affects the expression of ZFP330 mRNA (PMID 39150890)
- [diethyl phthalate co-treated with the compound co-treated with diisononyl phthalate co-treated with Dibutyl Phthalate co-treated with diisobutyl phthalate co-treated with butylbenzyl phthalate] affects the expression of ZFP467 mRNA (PMID 39150890)
- [diethyl phthalate co-treated with the compound co-treated with diisononyl phthalate co-treated with Dibutyl Phthalate co-treated with diisobutyl phthalate co-treated with butylbenzyl phthalate] affects the expression of ZFP503 mRNA (PMID 39150890)
- [diethyl phthalate co-treated with the compound co-treated with diisononyl phthalate co-treated with Dibutyl Phthalate co-treated with diisobutyl phthalate co-treated with butylbenzyl phthalate] affects the expression of ZFP791 mRNA (PMID 39150890)
- [Streptozocin co-treated with the compound] results in decreased expression of ZG16 mRNA (PMID 31606821)
- [Streptozocin co-treated with Dietary Fats co-treated with the compound] results in decreased expression of ZPBP2 mRNA (PMID 33484791)

Effects on cell and tissue processes:
- [diisononyl phthalate co-treated with the compound] affects acetyl-CoA biosynthetic process, in Liver (PMID 33391822)
- the compound affects acrosome assembly, in Spermatozoa (PMID 32619501)
- the compound affects acrosome assembly, in Sperm Head (PMID 36087924)
- Lycopene inhibits the reaction [the compound affects acrosome assembly], in Sperm Head (PMID 36087924)
- [the compound co-treated with Dibutyl Phthalate co-treated with butylbenzyl phthalate co-treated with 4-nonylphenol co-treated with 4-tert-octylphenol] results in increased activation of cysteine-type endopeptidase activity, in Seminiferous Tubules (PMID 29029336)
- the compound results in increased activation of cysteine-type endopeptidase activity, in Seminiferous Tubules (PMID 29029336)
- the compound results in increased acute inflammatory response to antigenic stimulus, in Hypothalamus (PMID 23148021)
- the compound affects adenosine biosynthetic process, in Heart (PMID 30284816)
- the compound results in decreased adult behavior (PMID 35354077)
- the compound results in increased aging, in Testis, Seminiferous Tubules (PMID 36174712)
- the compound affects aldaric acid metabolic process, in Liver (PMID 31706747)
- the compound affects the reaction [[Dexamethasone co-treated with Ascorbic Acid co-treated with beta-glycerophosphoric acid] affects alkaline phosphatase activity], in Mesenchymal Stem Cells, Cells, Cultured (PMID 28921615)
- T 0070907 affects the reaction [the compound affects the reaction [[Dexamethasone co-treated with Ascorbic Acid co-treated with beta-glycerophosphoric acid] affects alkaline phosphatase activity]], in Mesenchymal Stem Cells, Cells, Cultured (PMID 28921615)
- the compound affects amino acid metabolic process, in Mammary Glands, Animal (PMID 35550907)
- the compound affects amino acid metabolic process, in Serum (PMID 26630026)
- [the compound affects amino acid metabolic process] which results in decreased abundance of Aspartic Acid, in Serum (PMID 26630026)
- [the compound affects amino acid metabolic process] which results in decreased abundance of Kynurenine, in Serum (PMID 26630026)
- [diethyl phthalate co-treated with the compound co-treated with Dibutyl Phthalate co-treated with diisononyl phthalate co-treated with diisobutyl phthalate co-treated with butylbenzyl phthalate] results in decreased androstenedione secretion, in Ovarian Follicle (PMID 28013214)
- [the compound affects female gonad development] which results in decreased antral ovarian follicle growth, in Ovary (PMID 26845775)
- [diethyl phthalate co-treated with the compound co-treated with Dibutyl Phthalate co-treated with diisononyl phthalate co-treated with diisobutyl phthalate co-treated with butylbenzyl phthalate] results in decreased antral ovarian follicle growth, in Ovarian Follicle (PMID 28013214)
- [the compound results in increased apoptotic process] which results in increased apoptotic body, in Cerebral Cortex, Neurons, Cells, Cultured (PMID 37406783)
- [the compound co-treated with Dibutyl Phthalate co-treated with butylbenzyl phthalate co-treated with 4-nonylphenol co-treated with 4-tert-octylphenol] results in increased apoptotic chromosome condensation, in Seminiferous Tubules, Germ Cells (PMID 29029336)
- [the compound co-treated with Dibutyl Phthalate co-treated with butylbenzyl phthalate co-treated with 4-nonylphenol co-treated with 4-tert-octylphenol] results in increased apoptotic chromosome condensation, in Testis (PMID 28611354)
- [[the compound co-treated with Dibutyl Phthalate co-treated with butylbenzyl phthalate co-treated with 4-nonylphenol co-treated with 4-tert-octylphenol] results in increased apoptotic chromosome condensation] which results in increased activity of CASP3 protein, in Testis (PMID 28611354)
- the compound results in increased apoptotic chromosome condensation, in Seminiferous Tubules, Germ Cells (PMID 29029336)
- CSNK2B protein inhibits the reaction [the compound results in increased apoptotic process], in Neural Stem Cells, Cell Line (PMID 37302538)
- the compound results in decreased apoptotic process, in Kidney Glomerulus, Podocytes, Cell Line, Transformed (PMID 39515621)
- the compound results in increased apoptotic process, in Germ Cells (PMID 25975992)
- the compound results in increased apoptotic process, in Muscle, Skeletal, Cells (PMID 35659966)
- the compound results in increased apoptotic process, in Myoblasts, Cell Line (PMID 35659966)
- the compound results in increased apoptotic process, in Cerebral Cortex, Neurons, Cells, Cultured (PMID 37406783)
- the compound results in increased apoptotic process, in Neural Stem Cells, Cell Line (PMID 37302538)
- the compound results in increased apoptotic process, in Oocytes (PMID 28042535)
- the compound results in increased apoptotic process, in Testis, Cell Line, Transformed (PMID 27084994)
- the compound results in increased apoptotic process, in Ovary (PMID 26845775)
- the compound results in increased apoptotic process, in Leydig Cells, Cell Line, Tumor (PMID 24393508)
- XAV939 inhibits the reaction [the compound results in decreased apoptotic process], in Kidney Glomerulus, Podocytes, Cell Line, Transformed (PMID 39515621)
- the compound affects arachidonic acid metabolic process, in Heart (PMID 30284816)
- the compound results in decreased ATP hydrolysis activity, in Myocytes, Cardiac, Mitochondria (PMID 30284816)
- the compound results in increased ATP hydrolysis activity, in Myocytes, Cardiac, Cytosol (PMID 30284816)
- the compound affects ATP metabolic process, in Myocytes, Cardiac, Mitochondria (PMID 30284816)
- [the compound co-treated with diisononyl phthalate co-treated with diisobutyl phthalate co-treated with Dibutyl Phthalate co-treated with diethyl phthalate co-treated with butylbenzyl phthalate] affects ATP metabolic process, in Epididymis, Spermatozoa (PMID 33711355)
- [[the compound co-treated with diisononyl phthalate co-treated with diisobutyl phthalate co-treated with Dibutyl Phthalate co-treated with diethyl phthalate co-treated with butylbenzyl phthalate] affects ATP metabolic process] which results in decreased abundance of Adenosine Triphosphate, in Epididymis, Spermatozoa (PMID 33711355)
- the compound results in decreased blastocyst development, in Blastocyst (PMID 40279284)
- [the compound affects embryonic cleavage] which results in decreased blastocyst formation, in Oocytes, Cells, Cultured (PMID 22147016)
- [[the compound affects meiotic cell cycle process involved in oocyte maturation] which results in decreased embryonic cleavage] which results in decreased blastocyst formation, in Oocytes (PMID 28042535)
- the compound results in decreased blastocyst formation, in Testis (PMID 27417426)
- the compound results in decreased blastocyst formation, in Embryo, Mammalian (PMID 28286118)
- the compound results in decreased blastocyst formation, in Oocytes (PMID 28042535)
- [diethyl phthalate co-treated with Dibutyl Phthalate co-treated with diisobutyl phthalate co-treated with the compound co-treated with butylbenzyl phthalate co-treated with diisononyl phthalate] results in increased blood vessel development, in Adipose Tissue, White (PMID 37021957)
- [diethyl phthalate co-treated with Dibutyl Phthalate co-treated with diisobutyl phthalate co-treated with the compound co-treated with butylbenzyl phthalate co-treated with diisononyl phthalate] results in increased blood vessel development, in Adipose Tissue, Brown (PMID 37021957)
- the compound results in increased brown fat cell proliferation, in Adipose Tissue, Brown (PMID 32522588)
- the compound affects C-5 methylation of cytosine, in Ovary (PMID 31211961)
- the compound affects C-5 methylation of cytosine, in Liver (PMID 32628958)
- the compound results in increased C-5 methylation of cytosine, in Testis (PMID 19912166)
- the compound affects calcium ion homeostasis, in Brain (PMID 32303808)
- [the compound affects calcium ion homeostasis] which results in increased abundance of Calcium, in Brain (PMID 32303808)
- the compound promotes the reaction [[[Streptozocin co-treated with Dietary Fats co-treated with Dietary Sugars] affects calcium ion homeostasis] which results in increased abundance of Calcium], in Brain (PMID 32303808)
- the compound results in decreased cAMP biosynthetic process, in Ovary, Ovarian Follicle, Oocytes (PMID 33234378)
- PDE3A mRNA promotes the reaction [the compound results in decreased cAMP biosynthetic process], in Ovary, Ovarian Follicle, Oocytes (PMID 33234378)
- [the compound co-treated with diisononyl phthalate co-treated with diisobutyl phthalate co-treated with Dibutyl Phthalate co-treated with diethyl phthalate co-treated with butylbenzyl phthalate] results in increased cAMP-dependent protein kinase activity, in Epididymis, Spermatozoa (PMID 33711355)
- the compound affects cAMP metabolic process, in Brain (PMID 32303808)
- [the compound affects cAMP metabolic process] which results in decreased abundance of Cyclic AMP, in Brain (PMID 32303808)
- the compound promotes the reaction [[[Streptozocin co-treated with Dietary Fats co-treated with Dietary Sugars] affects cAMP metabolic process] which results in decreased abundance of Cyclic AMP], in Brain (PMID 32303808)
- [[Cadmium co-treated with imidacloprid] affects carboxylic acid metabolic process] which results in decreased abundance of the compound, in Liver (PMID 39842396)
- [imidacloprid affects carboxylic acid metabolic process] which results in decreased abundance of the compound, in Liver (PMID 39842396)
- the compound affects cardiac muscle tissue morphogenesis, in Heart, Myocardium (PMID 35716406)
- [the compound co-treated with Verapamil] results in decreased cardiac septum development, in Embryo, Mammalian, Heart, Heart Septum (PMID 31086358)
- the compound results in decreased cardiac septum development, in Embryo, Mammalian, Heart, Heart Septum (PMID 31086358)
- the compound affects carnitine biosynthetic process, in Heart (PMID 30284816)
- the compound results in decreased carnitine O-palmitoyltransferase activity, in Heart (PMID 30284816)
- the compound results in decreased catenin complex, in Testis (PMID 36087924)
- [the compound co-treated with diisononyl phthalate co-treated with diisobutyl phthalate co-treated with Dibutyl Phthalate co-treated with diethyl phthalate co-treated with butylbenzyl phthalate] results in increased cell death, in Epididymis, Spermatozoa (PMID 33711355)
- the compound results in increased cell death, in Seminiferous Tubules, Sertoli Cells (PMID 39360521)
- the compound results in increased cell growth, in Skin, Cell Line, Tumor (PMID 33526986)
- TMSB4X protein promotes the reaction [the compound results in increased cell growth], in Skin, Cell Line, Tumor (PMID 33526986)
- the compound results in decreased cell population proliferation, in Leydig Cells, Cells, Cultured (PMID 31175881)
- the compound results in decreased cell population proliferation, in CA1 Region, Hippocampal, Neurons (PMID 37302538)
- the compound results in decreased cell population proliferation, in Hippocampus, Neurons (PMID 37302538)
- the compound results in decreased cell population proliferation, in CA1 Region, Hippocampal, Nissl Bodies (PMID 37302538)
- the compound results in decreased cell population proliferation, in Hippocampus, Nissl Bodies (PMID 37302538)
- the compound results in decreased cell population proliferation, in 3T3 Cells (PMID 39109301)
- the compound results in increased cell population proliferation, in Adipose Tissue, Brown, Adipocytes (PMID 25995009)
- the compound results in increased cell population proliferation, in 3T3-L1 Cells, Adipocytes (PMID 26630026)
- icariin inhibits the reaction [the compound results in decreased cell population proliferation], in Leydig Cells, Cells, Cultured (PMID 31175881)
- the compound results in decreased cell redox homeostasis, in Kidney (PMID 36610486, 36696656)
- the compound results in decreased cell redox homeostasis, in Liver (PMID 36438553)
- Lycopene inhibits the reaction [the compound results in decreased cell redox homeostasis], in Kidney (PMID 36610486)
- Acetylcysteine inhibits the reaction [the compound results in decreased cellular metabolic process], in Hippocampus, Cell Line, Transformed (PMID 31408635)
- CSNK2B protein inhibits the reaction [the compound results in decreased cellular metabolic process], in Neural Stem Cells, Cell Line (PMID 37302538)
- the compound affects cellular metabolic process, in Pancreas, Glucagon-Secreting Cells, Cell Line, Tumor (PMID 36674557)
- the compound results in decreased cellular metabolic process, in Hippocampus, Cell Line, Transformed (PMID 31408635)
- the compound results in decreased cellular metabolic process, in Myoblasts, Cell Line (PMID 35659966)
- the compound results in decreased cellular metabolic process, in Insulin-Secreting Cells, Cell Line, Tumor (PMID 35457000)
- the compound results in decreased cellular metabolic process, in Neural Stem Cells, Cell Line (PMID 37302538)
- the compound results in decreased cellular metabolic process, in Embryo, Mammalian, Neurons, Cells, Cultured (PMID 30120713)
- the compound results in decreased cellular metabolic process, in Testis, Cell Line, Transformed (PMID 27084994)
- the compound results in decreased cellular metabolic process, in Sertoli Cells, Cell Line, Transformed (PMID 26445464)
- the compound results in increased cellular metabolic process, in Embryo, Mammalian, Astrocytes, Cells, Cultured (PMID 30120713)
- the compound results in increased cellular metabolic process, in Kidney Glomerulus, Podocytes, Cell Line, Transformed (PMID 39515621)
- MIR93 inhibits the reaction [the compound results in decreased cellular metabolic process], in Neural Stem Cells, Cell Line (PMID 37302538)
- PRDX5 protein inhibits the reaction [the compound results in decreased cellular metabolic process], in Hippocampus, Cell Line, Transformed (PMID 31408635)
- XAV939 inhibits the reaction [the compound results in increased cellular metabolic process], in Kidney Glomerulus, Podocytes, Cell Line, Transformed (PMID 39515621)
- cetilistat inhibits the reaction [the compound results in increased cellular response to DNA damage stimulus], in Liver (PMID 29777724)
- the compound results in increased cellular response to DNA damage stimulus, in Liver (PMID 29777724, 31486570)
- [XPC protein affects the susceptibility to the compound] which results in increased cellular response to DNA damage stimulus, in Liver (PMID 24084170)
- the compound results in decreased cholesterol biosynthetic process, in Blood (PMID 30284816)
- [bisphenol A co-treated with the compound co-treated with Dibutyl Phthalate co-treated with butylbenzyl phthalate co-treated with diethyl phthalate co-treated with di-n-octyl phthalate co-treated with diisodecyl phthalate co-treated with diisononyl phthalate] results in decreased cholesterol homeostasis, in Liver (PMID 35739755)
- the compound affects cholesterol metabolic process, in Serum (PMID 23277027, 28105114, 32325186)
- [the compound affects cholesterol metabolic process] which results in decreased abundance of Cholesterol, HDL, in Serum (PMID 33484791)
- [the compound affects cholesterol metabolic process] which results in increased abundance of Cholesterol, in Serum (PMID 23277027, 28105114, 32325186)
- [the compound affects cholesterol metabolic process] which results in increased abundance of Cholesterol, LDL, in Serum (PMID 33484791)
- the compound promotes the reaction [[[Streptozocin co-treated with Dietary Fats] affects cholesterol metabolic process] which results in decreased abundance of Cholesterol, HDL], in Serum (PMID 33484791)
- the compound promotes the reaction [[[Streptozocin co-treated with Dietary Fats] affects cholesterol metabolic process] which results in increased abundance of Cholesterol], in Serum (PMID 33484791)
- the compound promotes the reaction [[[Streptozocin co-treated with Dietary Fats] affects cholesterol metabolic process] which results in increased abundance of Cholesterol, LDL], in Serum (PMID 33484791)
- [Tetrachlorodibenzodioxin co-treated with bisphenol A co-treated with 2,4,5,2',4',5'-hexachlorobiphenyl co-treated with the compound] affects cholesterol metabolic process, in Liver (PMID 23756648)
- the compound results in decreased choline metabolic process, in Liver (PMID 34600010)
- the compound affects chromatin organization, in Neural Stem Cells, Cell Line (PMID 37302538)
- MIR93 inhibits the reaction [the compound affects chromatin organization], in Neural Stem Cells, Cell Line (PMID 37302538)
- the compound results in decreased cognition (PMID 35354077)
- the compound results in increased creatine biosynthetic process, in Heart (PMID 30284816)
- the compound affects creatinine metabolic process, in Serum (PMID 32500380)
- [the compound affects creatinine metabolic process] which results in increased abundance of Creatinine, in Serum (PMID 32500380)
- the compound affects dendritic cell homeostasis, in Dendritic Cells (PMID 33424850)
- the compound affects detection of oxidative stress, in Ovary (PMID 26845775)
- [the compound affects detection of oxidative stress] which results in decreased abundance of Reactive Oxygen Species, in Ovary (PMID 26845775)
- [the compound affects detection of oxidative stress] which results in increased abundance of Superoxides, in Ovary (PMID 26845775)
- the compound results in increased detection of oxidative stress, in Testis (PMID 35196152)
- the compound results in increased detection of oxidative stress, in Muscle, Skeletal, Cells (PMID 35659966)
- the compound results in increased detection of oxidative stress, in Spleen (PMID 35917956)
- the compound results in increased detection of oxidative stress, in Cerebral Cortex (PMID 35818324)
- the compound results in increased detection of oxidative stress, in Kidney Glomerulus, Podocytes, Cell Line, Transformed (PMID 39515621)
- [the compound results in increased detection of oxidative stress] which results in decreased activity of CAT protein, in Muscle, Skeletal, Cells (PMID 35659966)
- [the compound results in increased detection of oxidative stress] which results in decreased glutathione peroxidase activity, in Muscle, Skeletal, Cells (PMID 35659966)
- [the compound results in increased detection of oxidative stress] which results in decreased superoxide dismutase activity, in Muscle, Skeletal, Cells (PMID 35659966)
- [the compound results in increased detection of oxidative stress] which results in increased abundance of Malondialdehyde, in Testis (PMID 35196152)
- [the compound results in increased detection of oxidative stress] which results in increased abundance of Malondialdehyde, in Muscle, Skeletal, Cells (PMID 35659966)
- [the compound results in increased detection of oxidative stress] which results in increased abundance of Malondialdehyde, in Spleen (PMID 35917956)
- [the compound results in increased detection of oxidative stress] which results in increased abundance of Malondialdehyde, in Cerebral Cortex (PMID 35818324)
- [the compound results in increased detection of oxidative stress] which results in increased abundance of Malondialdehyde, in Kidney Glomerulus, Podocytes, Cell Line, Transformed (PMID 39515621)
- [the compound results in increased detection of oxidative stress] which results in increased abundance of Nitric Oxide, in Testis (PMID 35196152)
- [the compound results in increased detection of oxidative stress] which results in increased abundance of Reactive Oxygen Species, in Spleen (PMID 35917956)
- [the compound results in increased detection of oxidative stress] which results in increased abundance of Reactive Oxygen Species, in Kidney Glomerulus, Podocytes, Cell Line, Transformed (PMID 39515621)
- [the compound results in increased detection of oxidative stress] which results in increased expression of CAT protein, in Spleen (PMID 35917956)
- [the compound results in increased detection of oxidative stress] which results in increased protein oxidation, in Testis (PMID 35196152)
- Gallic Acid inhibits the reaction [[the compound results in increased detection of oxidative stress] which results in increased abundance of Malondialdehyde], in Testis (PMID 35196152)
- Gallic Acid inhibits the reaction [[the compound results in increased detection of oxidative stress] which results in increased abundance of Nitric Oxide], in Testis (PMID 35196152)
- Gallic Acid inhibits the reaction [[the compound results in increased detection of oxidative stress] which results in increased protein oxidation], in Testis (PMID 35196152)
- Lycopene inhibits the reaction [[the compound results in increased detection of oxidative stress] which results in increased abundance of Malondialdehyde], in Spleen (PMID 35917956)
- Lycopene inhibits the reaction [[the compound results in increased detection of oxidative stress] which results in increased abundance of Reactive Oxygen Species], in Spleen (PMID 35917956)
- XAV939 inhibits the reaction [[the compound results in increased detection of oxidative stress] which results in increased abundance of Malondialdehyde], in Kidney Glomerulus, Podocytes, Cell Line, Transformed (PMID 39515621)
- XAV939 inhibits the reaction [[the compound results in increased detection of oxidative stress] which results in increased abundance of Reactive Oxygen Species], in Kidney Glomerulus, Podocytes, Cell Line, Transformed (PMID 39515621)
- the compound results in increased developmental process involved in reproduction, in Genitalia, Female (PMID 29471507)
- [the compound affects female meiosis I] which results in decreased diplotene, in Ovary, Cells, Cultured (PMID 28771232)
- [[the compound affects female meiosis I] which results in decreased diplotene] which results in increased expression of H2AX protein, in Ovary, Cells, Cultured (PMID 28771232)
- the compound results in decreased diplotene, in Ovary, Cells, Cultured (PMID 28771232)
- the compound results in increased DNA catabolic process, endonucleolytic, in Epididymis, Spermatozoa (PMID 36356568)
- the compound results in increased DNA catabolic process, endonucleolytic, in Ovary, Cells, Cultured (PMID 28771232)
- [the compound results in increased DNA catabolic process, endonucleolytic] which results in increased expression of H2AX protein, in Ovary, Cells, Cultured (PMID 28771232)
- [the compound results in increased expression of H2AX protein] which results in increased DNA catabolic process, endonucleolytic, in Ovary (PMID 26845775)
- the compound affects DNA methylation, in Blood (PMID 38833407)
- the compound affects DNA methylation, in Cerebral Cortex (PMID 38833407)
- the compound affects DNA methylation, in Liver (PMID 38833407)
- [the compound affects DNA methylation] which affects the methylation of GNAS 3' UTR, in Cerebral Cortex (PMID 38833407)
- [the compound affects DNA methylation] which affects the methylation of GNAS 5' UTR, in Cerebral Cortex (PMID 38833407)
- [the compound affects DNA methylation] which affects the methylation of GNAS exon, in Blood (PMID 38833407)
- [the compound affects DNA methylation] which affects the methylation of GNAS exon, in Cerebral Cortex (PMID 38833407)
- [the compound affects DNA methylation] which affects the methylation of GNAS gene, in Blood (PMID 38833407)
- [the compound affects DNA methylation] which affects the methylation of GNAS gene, in Cerebral Cortex (PMID 38833407)
- [the compound affects DNA methylation] which affects the methylation of GNAS intron, in Blood (PMID 38833407)
- [the compound affects DNA methylation] which affects the methylation of GNAS intron, in Cerebral Cortex (PMID 38833407)
- [the compound affects DNA methylation] which affects the methylation of GNAS promoter, in Blood (PMID 38833407)
- [the compound affects DNA methylation] which affects the methylation of GNAS promoter, in Cerebral Cortex (PMID 38833407)
- [the compound affects DNA methylation] which affects the methylation of GRB10 5' UTR, in Cerebral Cortex (PMID 38833407)
- [the compound affects DNA methylation] which affects the methylation of GRB10 exon, in Cerebral Cortex (PMID 38833407)
- [the compound affects DNA methylation] which affects the methylation of GRB10 intron, in Cerebral Cortex (PMID 38833407)
- [the compound affects DNA methylation] which results in increased methylation of GNAS 5' UTR, in Blood (PMID 38833407)
- [the compound affects DNA methylation] which results in increased methylation of GRB10 5' UTR, in Blood (PMID 38833407)
- [the compound affects DNA methylation] which results in increased methylation of GRB10 5' UTR, in Liver (PMID 38833407)
- [the compound affects DNA methylation] which results in increased methylation of GRB10 exon, in Blood (PMID 38833407)
- [the compound affects DNA methylation] which results in increased methylation of GRB10 exon, in Liver (PMID 38833407)
- [the compound affects DNA methylation] which results in increased methylation of GRB10 intron, in Blood (PMID 38833407)
- [the compound affects DNA methylation] which results in increased methylation of GRB10 intron, in Liver (PMID 38833407)
- [the compound affects DNA methylation] which results in increased methylation of GRB10 promoter, in Blood (PMID 38833407)
- [the compound affects DNA methylation] which results in increased methylation of GRB10 promoter, in Liver (PMID 38833407)
- the compound results in increased DNA replication, in Hepatocytes (PMID 32435917)
- [the compound co-treated with diisononyl phthalate co-treated with diisobutyl phthalate co-treated with Dibutyl Phthalate co-treated with diethyl phthalate co-treated with butylbenzyl phthalate] results in decreased embryo development, in Epididymis, Spermatozoa (PMID 33711355)
- the compound results in decreased embryo implantation, in Blastocyst (PMID 40279284)
- the compound affects embryonic cleavage, in Oocytes, Cells, Cultured (PMID 22147016)
- [the compound affects meiotic cell cycle process involved in oocyte maturation] which results in decreased embryonic cleavage, in Oocytes (PMID 28042535)
- the compound results in decreased embryonic cleavage, in Zygote (PMID 28286118)
- [the compound co-treated with Dibutyl Phthalate co-treated with diethyl phthalate co-treated with diisobutyl phthalate co-treated with butylbenzyl phthalate co-treated with diisononyl phthalate] affects epididymis development, in Epididymis (PMID 30802670)
- the compound affects epigenetic regulation of gene expression, in Brain, Cerebral Cortex (PMID 33497755)
- the compound affects epigenetic regulation of gene expression, in Spleen, T-Lymphocytes, Dendritic Cells (PMID 33497755)
- the compound affects establishment of Sertoli cell barrier, in Testis (PMID 23892333)

Compound: Diethylhexyl Phthalate (MeSH D004051)
